deoxynivalenol (part 1 of 5)
Sus scrofa, Comparative Toxicogenomics Database, MeSH C007262

Deoxynivalenol results in decreased expression of mRNA:
- A1CF, A2M, A4GALT, AADAC, AAMDC, AASS, AATK, ABAT, ABCA2, ABCA3, ABCA4, ABCA6, ABCA7, ABCB6, ABCB9, ABCC5, ABCC6, ABCD1, ABCD4, ABHD1, ABHD4, ABHD8, ABI2, ABLIM2, ACAA2, ACADSB, ACAT1, ACBD7, ACE, ACER1, ACKR2, ACKR3, ACO1, ACOT13, ACOT4, ACOT8, ACOX2, ACOX3, ACP5, ACSF2, ACSL5, ACSM2B, ACSM3, ACSS3, ACTRT3, ACYP2, ADA, ADA2, ADAM11, ADAM12, ADAM15, ADAM22, ADAM28, ADAM33, ADAMTS10, ADAMTS13, ADAMTS15, ADAMTS17, ADAMTS9, ADAMTSL2, ADAMTSL5, ADAP2, ADARB1, ADCY4, ADCY5, ADCY6, ADGRA1, ADGRA2, ADGRB2, ADGRF1, ADGRF4, ADGRG7, ADGRL1, ADGRL2, ADGRL3, ADGRV1, ADHFE1, ADIG, ADIPOQ, ADPRHL1, ADRA1A, ADSS1, AFMID, AFP, AGA, AGBL2, AGBL4, AGER, AGMAT, AGRN, AGT, AGTRAP, AGXT2, AHSG, AIFM3, AIG1, AK1, AK7, AK8, AK9, AKAP11, AKAP12, AKAP14, AKAP17B, AKAP3, AKAP5, AKAP7, AKR1A1, AKR1C2, ALCAM, ALDH1L1, ALDH1L2, ALDH3A2, ALDH3B1, ALDH3B2, ALDH5A1, ALDH6A1, ALDOB, ALDOC, ALOX15B, ALOX5, ALPK1, ALPL, ALS2CL, ALX3, AMBP, AMIGO1, AMN1, AMOT, AMPH, ANAPC15, ANGEL1, ANK3, ANKDD1B, ANKRD2, ANKRD53, ANKRD55, ANKRD65, ANKS1B, ANKS4B, ANO1, ANO3, ANO9, ANPEP, ANTXR1, ANXA4, AOX2, AP1M2, AP1S3, AP3B2 (PMID 35307453)
- AP4S1, APBB2, APCDD1, APLF, APLN, APLNR, APLP1, APLP2, APOBEC3B, APOBR, APOF, APOLD1, AQP11, AQP5, AQP6, AQP7, AQP8, AQP9, AREG, ARF2, ARF5, ARHGAP24, ARHGAP36, ARHGAP44, ARHGAP6, ARHGEF10L, ARHGEF16, ARHGEF18, ARHGEF19, ARHGEF25, ARHGEF28, ARHGEF33, ARHGEF39, ARL6, ARMC2, ARMC9, ARMH1, ARMH4, ARNT2, ARPC5, ARSA, ARSB, ARSG, ARSK, ARSL, ART3, ARX, ASAH2, ASB1, ASB13, ASB14, ASB15, ASB4, ASB9, ASF1B, ASIC2, ASPH, ASPRV1, ASRGL1, ATF7IP2, ATG4A, ATG9A, ATL1, ATP1A1, ATP2A3, ATP2B2, ATP2B3, ATP2B4, ATP6V0A1, ATP6V0C, ATP6V1A, ATP6V1B1, ATP6V1G2, ATP8A1, ATP8B1, ATP8B3, ATRAID, ATRN, ATRNL1, ATXN7L2, AUH, AVIL, AXDND1, AZIN2, B3GNT3, B3GNT4, B4GALNT3, BACE1, BAIAP3, BAMBI, BAP1, BARX2, BBC3, BBOF1, BBS1, BBS2, BBS9, BCAM, BCAS1, BCAS3, BCHE, BCKDHB, BCL2L14, BCL6B, BCO1, BEND6, BEST2, BGN, BLVRB, BMF, BMP1, BMP3, BMP8B, BMX, BORCS8, BPHL, BPIFB2, BPIFB3, BPIFB4, BPIFB6, BST1, BST2, BTN2A2, C10H1ORF115, C14H10ORF62, C15H2ORF72, C17H20ORF173, C18H7ORF57, C1QTNF1, C1RL, C2, C2CD4C, C2H11ORF86, C3, C3H16ORF96, C4BPA, C4H8ORF34, C4H8ORF88, C5, C5H22ORF23, C6H16ORF46, C6H19ORF12, C6H19ORF81, C6H1ORF210, C6H1ORF50, C7H6ORF52, C8H4ORF19, C8H4ORF46, C9H11ORF42, C9H11ORF97 (PMID 35307453)
- CA11, CA12, CA3, CA5B, CA8, CABP7, CACNA1D, CACNA1I, CACNA2D4, CACNG6, CALCB, CALCOCO1, CALM3, CALML4, CALR, CALR3, CAMKK2, CANT1, CAP2, CAPN10, CAPN13, CAPN6, CAPN8, CAPRIN2, CAPS, CAPS2, CAPSL, CARF, CARS2, CASTOR1, CASTOR2, CAT, CATIP, CATSPER1, CBARP, CBR1, CBR4, CBX1, CBX2, CBX6, CBX7, CC2D2A, CCDC103, CCDC116, CCDC13, CCDC141, CCDC146, CCDC148, CCDC160, CCDC162P, CCDC166, CCDC170, CCDC183, CCDC187, CCDC198, CCDC24, CCDC28A, CCDC33, CCDC40, CCDC50, CCDC57, CCDC65, CCDC69, CCDC74B, CCDC88B, CCDC88C, CCHCR1, CCL20, CCL21, CCL25, CCN3, CCNG1, CCNG2, CCPG1, CD109, CD14, CD27, CD300A, CD4, CD40, CD59, CD82, CD83, CD9, CD99L2, CDC25B, CDC42BPG, CDC45, CDCA5, CDCA8, CDCP2, CDH16, CDH17, CDH18, CDH22, CDH23, CDH4, CDHR2, CDHR4, CDHR5, CDIP1, CDK10, CDK15, CDK18, CDK3, CDK5, CDKL2, CDKN2C, CDON, CDT1, CEACAM18, CEACAM20, CEBPD, CEBPZOS, CEL, CELF3, CELSR1, CELSR2, CEMIP, CENPK, CENPM, CENPS, CEP126, CEP131, CEP135, CEP162, CEP250, CEP72, CER1, CERCAM, CERK, CERKL, CERS4, CES1, CETN2, CETN4, CFAP100, CFAP119, CFAP126, CFAP184, CFAP206, CFAP210, CFAP251, CFAP263, CFAP276, CFAP299, CFAP410, CFAP418, CFAP43, CFAP44 (PMID 35307453)
- CFAP45, CFAP52, CFAP54, CFAP58, CFAP61, CFAP70, CFAP73, CFAP74, CFAP91, CFAP92, CFAP95, CFAP99, CFB, CFD, CFH, CFI, CHAD, CHDH, CHEK2, CHI3L1, CHL1, CHN2, CHPF, CHRDL1, CHRDL2, CHST11, CHST3, CIB2, CIDEB, CIITA, CILP2, CISD1, CIT, CKMT1A, CLBA1, CLCN4, CLCN5, CLDN10, CLDN2, CLDN3, CLDN8, CLEC11A, CLEC4F, CLEC4G, CLHC1, CLIC2, CLIC3, CLIC5, CLPSL2, CLRN3, CLSPN, CLTRN, CLU, CLXN, CMTM7, CNGB1, CNNM2, CNPY3, CNTN3, CNTN5, CNTNAP1, CNTROB, COBL, COL14A1, COL1A2, COL28A1, COL2A1, COL4A1, COL4A3, COL4A4, COL4A6, COL5A3, COL6A2, COL9A2, COL9A3, COLEC12, COLGALT2, COMMD6, COPZ2, COQ10A, COQ8A, COQ9, CORO1B, CORO2A, CORO6, COX7A1, CP, CPLANE2, CPN1, CPNE2, CPPED1, CPT1A, CPXM1, CRACR2B, CRB2, CREB3L4, CREBL2, CREBRF, CREG1, CRELD1, CRELD2, CRIP3, CRISPLD2, CROCC2, CRTAP, CRYBG2, CRYL1, CRYZ, CSAD, CSDC2, CSGALNACT1, CSPG4, CST6, CSTB, CSTPP1, CT55, CTC1, CTDSP2, CTDSPL, CTNNA3, CTNNBIP1, CTSA, CTSD, CTSF, CTSH, CTSL, CTSO, CTSZ, CTXN1, CUBN, CUL7, CX3CL1, CXCL2, CXCR3, CYB561, CYB561D2, CYB5A, CYB5D2, CYBA, CYBRD1, CYP26A1, CYP27A1, CYP2A19, CYP2C33, CYP2C42, CYP2U1, CYP39A1, CYP46A1, CYP4F8, CYSRT1 (PMID 35307453)
- DACT3, DAGLA, DAO, DAPK2, DAW1, DBNDD1, DBP, DCAKD, DCLK3, DCT, DCX, DDC, DDIT3, DDIT4L, DDO, DDR1, DDX60, DECR2, DENND11, DENND2A, DENND2D, DENND6B, DEPP1, DEPTOR, DERL3, DGAT1, DGAT2, DGCR2, DGKZ, DHRS3, DHTKD1, DHX58, DIO1, DIP2A, DIPK1B, DIXDC1, DLEC1, DLG2, DLGAP2, DMAC2L, DMRTB1, DMTN, DNAAF1, DNAAF11, DNAAF4, DNAAF6, DNAAF9, DNAH1, DNAH10, DNAH11, DNAH12, DNAH17, DNAH2, DNAH3, DNAH5, DNAH6, DNAH7, DNAI2, DNAI3, DNAI4, DNAJB13, DNAJC12, DNAJC18, DNAJC22, DNAJC27, DNAJC28, DNAJC3, DNAL1, DNAL4, DNALI1, DNASE2, DNER, DNMT3B, DOCK11, DOCK8, DOK5, DPEP1, DPF3, DPP10, DPP4, DPP7, DPRX, DPY19L3, DRAXIN, DRC1, DRC12, DRC3, DRD3, DTNB, DUOX2, DUOXA2, DUSP15, DUSP23, DUSP26, DYDC2, DYNC1I1, DYNC2I1, DYNC2I2, DYNC2LI1, DYNLRB2, DYNLT4, DYRK1B, DYRK4, DZANK1, DZIP1, DZIP1L, E2F1, E2F2, EBF2, EBF4, ECE1, ECH1, ECHDC2, EDAR, EDN2, EDN3, EFCAB12, EFCAB2, EFCAB3, EFCAB7, EFEMP2, EFHB, EFHC1, EFHD1, EFNA1, EFNA3, EFNA5, EFR3B, EGF, EGFL7, EGR1, EGR2, EGR3, EHHADH, EIF4EBP2, ELAPOR1, ELMOD3, ELN, EMID1, EML2, EML6, EMP2, ENDOU, ENDOV, ENKD1, ENKUR, ENO2, ENO3, ENO4, ENOSF1 (PMID 35307453)
- ENPP3, ENPP4, ENPP5, ENPP6, ENTPD1, ENTPD2, ENTPD5, EPAS1, EPB41L1, EPB41L4A, EPCAM, EPCIP, EPHA7, EPHB2, EPHB6, EPHX1, EPHX2, EPOR, ERAP2, ERBB2, EREG, ERI3, ERICH6, ERMARD, ERMP1, ERO1B, ERP27, ERP29, ESPN, ESR1, ESRP2, ESRRA, ETFRF1, ETNK2, EVA1B, EVC, EVC2, EVPL, EXD3, EXPH5, EXTL2, EYA1, F10, F12, F5, F7, FAAH2, FABP4, FAH, FAIM2, FAM107B, FAM110B, FAM13B, FAM149A, FAM151A, FAM161A, FAM167A, FAM171A2, FAM186B, FAM187A, FAM20A, FAM222A, FAM227A, FAM227B, FAM228A, FAM234A, FAM237B, FAM3C, FAM53A, FAM81A, FAM81B, FANCC, FANK1, FARP1, FAT2, FAXDC2, FBLN5, FBLN7, FBN1, FBP1, FBXL6, FBXO15, FBXO17, FBXO25, FBXO39, FBXO41, FBXW9, FCGBP, FCGR1A, FCN2, FCSK, FER1L5, FEZF1, FGB, FGD3, FGF18, FGFR3, FGFR4, FGFRL1, FGGY, FGL2, FGR, FHAD1, FIGN, FILIP1, FKBP9, FLT4, FMO1, FMO2, FMO3, FMO4, FMO5, FMOD, FN3K, FNDC4, FNDC7, FNIP2, FOLH1B, FOLR2, FOS, FOXD4, FOXH1, FOXN1, FOXO4, FOXR1, FOXS1, FRAT2, FREM1, FREM2, FRMD1, FRMD4B, FRMPD1, FRMPD4, FSCN2, FSIP1, FTH1, FTL, FUCA2, FUZ, FXYD2, FXYD3, FXYD6, FZD1, FZD2, G6PC3, GAA, GAB1, GABARAPL1, GABRB1, GABRE (PMID 35307453)
- GABRQ, GAL3ST1, GAL3ST3, GALC, GALNS, GALNT11, GALNT14, GALNT18, GALNT2, GALNT5, GALNT6, GALNTL5, GAMT, GANC, GAP43, GAREM1, GAREM2, GAS2, GAS2L1, GAS6, GAS7, GATD3, GATM, GBA1, GBX1, GC, GCHFR, GCK, GCKR, GCLC, GCLM, GCNT2, GDF15, GDPD2, GDPD5, GFAP, GFRA1, GGA2, GGCT, GGT1, GGT6, GGT7, GHR, GIMD1, GINS4, GIP, GIPR, GJB1, GJB5, GK, GLB1, GLCCI1, GLI1, GLIPR2, GLIS2, GLMP, GLOD5, GLRB, GLS2, GLT8D2, GLTPD2, GLYCTK, GM2A, GMDS, GMPR, GNAT1, GNG4, GNG7, GNMT, GNPTAB, GNPTG, GNRHR2, GNS, GPAT2, GPC3, GPCPD1, GPD1L, GPER1, GPIHBP1, GPNMB, GPR137, GPR137B, GPR153, GPR15LG, GPR176, GPR179, GPR75, GPRASP2, GPRC5B, GPRIN1, GPT, GPT2, GRAMD1B, GRAMD1C, GRAMD2A, GRAMD4, GRAP, GRB14, GRB7, GRIN1, GRIN3B, GRIP2, GRK4, GRM4, GRN, GRPR, GRTP1, GSC2, GSN, GSR, GSTA1, GSTA4, GSTK1, GUCY1A1, GUCY2D, GUSB, GXYLT1, GYG2, GZMK, GZMM, H2AZ2, H2BC5, H6PD, HAAO, HABP2, HAPLN1, HAPLN2, HAUS4, HAUS5, HCFC1R1, HDAC6, HDC, HEPACAM2, HERC6, HERPUD1, HES4, HEXA, HEXB, HEXD, HFE, HHAT, HHIPL2, HIBCH, HKDC1, HLA-DOB, HLF, HMCN2, HMGCL, HMGN2, HMGN3 (PMID 35307453)
- HMGN5, HNF1A, HNF4A, HNMT, HOGA1, HOXA10, HOXA4, HOXA5, HOXA9, HOXB2, HOXB3, HOXB4, HOXB5, HOXB6, HOXB8, HPCAL4, HPN, HPS1, HPS3, HPSE, HRH1, HS3ST2, HS6ST1, HSBP1L1, HSD11B1, HSD17B2, HSD17B6, HSPA2, HSPA5, HSPB6, HTRA1, HTRA3, HVCN1, HYAL4, HYI, HYKK, ICA1L, ICAM1, ID1, ID2, IDH2, IDO1, IDO2, IDUA, IER5L, IFI44L, IFI6, IFIT1, IFITM3, IFN-ALPHA-15, IFN-ALPHA-8, IFN-DELTA-9, IFN-OMEGA-6, IFN-OMEGA-7, IFT122, IFT140, IFT172, IFT27, IFT46, IFT56, IFT88, IGDCC4, IGFALS, IGFBP2, IGFBP4, IGFBP5, IGFBP6, IGFBP7, IGSF11, IGSF3, IGSF5, IGSF9B, IKZF4, IL11RA, IL17B, IL17C, IL20RA, IL22RA1, IL2RB, IL33, IL34, IL9R, INHCA, INMT, IQANK1, IQCA1, IQCD, IQCE, IQCG, IQCK, IQGAP2, IQUB, IRS1, ISG12(A), ISLR, ISLR2, ISYNA1, ITFG1, ITGA7, ITGAL, ITGAM, ITGAV, ITGB2, ITGB8, ITGBL1, ITM2A, ITM2B, ITM2C, ITPKB, ITPR1, IYD, IZUMO4, JADE2, JAK3, JAKMIP3, JHY, JMJD8, JPH2, JSRP1, KANSL1L, KAT2B, KATNAL2, KATNIP, KAZALD1, KBTBD6, KCNH3, KCNH7, KCNIP1, KCNIP2, KCNJ2, KCNJ5, KCNK6, KCNK7, KCNN4, KCP, KCTD14, KCTD19, KDM2B, KEL, KIAA0319, KIAA1549, KIAA1549L, KIAA1671, KIAA2012, KIF12, KIF15, KIF17, KIF19, KIF1A, KIF24 (PMID 35307453)
- KIF27, KIF5C, KIF9, KIFC1, KIFC2, KIRREL3, KLF11, KLF15, KLF2, KLF9, KLHDC3, KLHDC8A, KLHDC9, KLHL13, KLHL14, KLHL24, KNDC1, KNTC1, KPTN, KRCC1, KREMEN1, KRT15, KRT4, KYAT1, LAMP1, LAMP2, LAPTM4B, LAPTM5, LAYN, LBP, LCA5, LCAT, LCN15, LCN2, LCP2, LDHC, LDHD, LDLRAD4, LEFTY2, LEKR1, LFNG, LGALS12, LGALS3BP, LGALS8, LGMN, LGR6, LHB, LHPP, LIAT1, LIMS2, LIPA, LIPI, LIPM, LMAN2L, LMBRD1, LMCD1, LMF2, LMOD1, LMTK3, LNPEP, LONRF3, LRP2, LRP2BP, LRP4, LRRC10B, LRRC24, LRRC25, LRRC27, LRRC36, LRRC45, LRRC46, LRRC49, LRRC51, LRRC56, LRRC7, LRRC71, LRRC75A, LRRC9, LRRIQ1, LTBP3, LTBP4, LTC4S, LURAP1, LXN, LY96, LYPD3, LYPD5, LYPD6, LYRM2, LZTS3, MADCAM1, MAFG, MAK, MAL, MAMSTR, MAN1C1, MAN2A2, MAN2B1, MANBA, MANSC1, MAP1A, MAP1LC3A, MAP2, MAP2K6, MAP3K1, MAP3K12, MAP3K13, MAP3K3, MAP4K2, MAP9, MAPK15, MAPK3, MARCHF8, MASP2, MAT2B, MATK, MATN1, MBNL3, MBOAT2, MBTD1, MCAM, MCCC2, MCCD1, MCOLN1, MCOLN3, MDFIC, MDGA1, MDH1, MDK, MDM4, MEGF10, MEGF6, MEGF8, MEIG1, MEP1B, MESP1, MESP2, METRNL, METTL25, METTL27, MFAP5, MFN2, MFSD1, MFSD10, MFSD13A, MFSD3, MFSD4A, MGAM2, MGAT5, MGP (PMID 35307453)
- MGST1, MGST3, MICAL2, MID1, MIGA2, MKI67, MKS1, MKX, MLEC, MLLT11, MLLT6, MMD, MME, MMP11, MMP15, MMP16, MMP17, MMP2, MMP23B, MMP28, MMP7, MNS1, MNX1, MOB3B, MOG, MOGAT1, MOK, MORN1, MORN2, MORN3, MORN4, MORN5, MPC1, MPND, MPP7, MPPE1, MPST, MR1, MRAS, MRC2, MRGPRF, MROH1, MSH5, MSI2, MSMB, MSRB2, MSRB3, MST1, MTARC1, MTCP1, MTG1, MTHFD2L, MTHFR, MTURN, MTUS1, MUC1, MUC13, MUTYH, MX1, MX2, MXD3, MXD4, MXRA8, MYBPC1, MYBPC2, MYBPC3, MYBPH, MYCBPAP, MYH7, MYH7B, MYL4, MYL9, MYO15A, MYO15B, MYO1G, MYO5B, MYO5C, MYO7B, MYO9A, MYOM2, MYORG, MYPOP, MYRFL, MYT1, NAAA, NAALADL1, NAB2, NADK2, NAGA, NAGLU, NAGS, NAP1L2, NAT8, NAT8L, NAV2, NAV3, NBEAL2, NBL1, NCAPG2, NCF2, NCF4, NDRG2, NDRG4, NDST4, NEBL, NEFH, NEIL2, NEK10, NEK11, NEK5, NEK6, NENF, NEURL1, NEURL1B, NEURL3, NEUROG3, NFATC1, NFE2L1, NFIB, NFIX, NFYC, NGF, NHERF2, NHERF4, NHS, NICN1, NICOL1, NID2, NIM1K, NIPAL2, NIPAL3, NIPAL4, NIT2, NKD2, NKX2-2, NLRC3, NME3, NME4, NME5, NME7, NME9, NMNAT2, NMNAT3, NMRK1, NNT, NOD1, NOL3, NOS3, NOTCH1, NOTCH3 (PMID 35307453)
- NOXA1, NPC1L1, NPHP1, NPHP4, NPR1, NPR3, NPTX1, NPY2R, NQO1, NR1H3, NR1I2, NR2F1, NR2F2, NR2F6, NR3C2, NRAP, NREP, NRF1, NRGN, NRM, NRP2, NRSN1, NRTN, NSUN7, NT5C2, NT5M, NTF4, NTN1, NTNG2, NUCKS1, NUDT14, NUDT16, NUDT17, NUDT19, NUDT2, NUP62CL, NUPR1, NWD1, NXPE3, NYAP1, OACYL, OAF, OAS2, OAZ3, ODAD1, ODAD2, ODAD4, OLFM2, OLFML2A, OPN4, OPRL1, ORAI2, OSCP1, OSMR, OTOG, OTULINL, OXCT1, P2RX1, P2RX4, P2RX5, P2RX6, P2RX7, P3H2, PACRG, PACSIN1, PAG1, PAK3, PAK6, PALD1, PANK1, PANX2, PAPLN, PAQR5, PAQR6, PAQR8, PARM1, PARVA, PBX1, PBXIP1, PC, PCDH10, PCDH15, PCDH7, PCDHGA6, PCED1A, PCK1, PCK2, PCMTD1, PCP4L1, PCSK4, PCSK6, PCTP, PCYOX1L, PCYT1B, PDCD1LG2, PDCD4, PDE1A, PDE4C, PDE6B, PDE7B, PDE9A, PDGFC, PDGFRB, PDK2, PDZD2, PDZD7, PDZK1, PDZK1IP1, PDZRN3, PEAR1, PEBP4, PEG10, PELI3, PEX11A, PFKM, PGAP2, PGAP3, PGGHG, PGLYRP2, PGLYRP4, PHACTR2, PHEX, PHF21B, PHF7, PHGDH, PHKA2, PHLDA3, PHOSPHO1, PHTF1, PI15, PI16, PIERCE1, PIGK, PIGP, PIGR, PIGT, PIK3C2B, PIK3CD, PIK3IP1, PIK3R2, PIK3R5, PIK3R6, PINK1, PIR, PKD1, PKD2, PKHD1, PKHD1L1, PKIA, PKIG (PMID 35307453)
- PKNOX2, PKP1, PLA1A, PLA2G4D, PLA2G4E, PLA2G6, PLAC9, PLAG1, PLBD1, PLBD2, PLCD1, PLCH1, PLCH2, PLCL1, PLD1, PLD3, PLEKHB1, PLEKHD1, PLEKHF2, PLEKHG4, PLEKHG4B, PLEKHG6, PLEKHH2, PLEKHN1, PLIN1, PLIN2, PLIN5, PLLP, PLOD2, PLPP3, PLPP7, PLPPR2, PLPPR3, PLSCR4, PLTP, PLXDC2, PLXNB1, PLXNB3, PLXND1, PM20D1, PMEL, PMM1, PMP22, PNCK, PNKD, PNPLA4, PNPLA7, PODNL1, PODXL2, POGLUT2, POLE, POLQ, POMGNT1, POU2F3, POU6F2, PPARGC1A, PPAT, PPBP, PPIL6, PPL, PPM1F, PPM1H, PPM1K, PPP1R12B, PPP1R14A, PPP1R14D, PPP1R1A, PPP2R5A, PPP4R4, PPT1, PPT2, PRADC1, PRCP, PRDM6, PRDX5, PRF1, PRG4, PRICKLE1, PRICKLE2, PRIM2, PRKAR1B, PRKAR2B, PRKCG, PRKN, PRKX, PRLR, PROM2, PROS1, PRPF40B, PRR15L, PRR36, PRR5L, PRR7, PRRT3, PRSS12, PRSS16, PRSS22, PRSS23, PRSS55, PRSS56, PRSS8, PRTG, PRXL2B, PSAT1, PSCA, PSD, PSD2, PSMG3, PSTPIP1, PTCH2, PTDSS2, PTEN, PTGDR2, PTGDS, PTGER4, PTGFRN, PTGR1, PTGR2, PTGS1, PTI, PTPN14, PTPN18, PTPN21, PTPN3, PTPN4, PTPRH, PTPRN, PTPRU, PTPRV, PYROXD2, PYY, QPCT, QSOX1, RAB11FIP3, RAB11FIP4, RAB15, RAB17, RAB19, RAB20, RAB27A, RAB36, RAB3B, RAB4A, RABL2B, RAC2, RAD51B, RAD54B, RAD54L, RAD9B, RADIL (PMID 35307453)
- RALGDS, RALGPS1, RAMP1, RAPGEF3, RAPGEF5, RAPGEFL1, RASA3, RASA4B, RASAL1, RASEF, RASGRF1, RASGRP1, RASIP1, RASL11A, RASSF2, RASSF4, RBMS3, RCN2, RDH10, RDH16, RECQL4, REEP2, REEP6, RELN, RENBP, REPS2, RERE, RETSAT, REV3L, RFT1, RFX2, RFX5, RGL2, RGL3, RGMA, RGN, RGS12, RGS14, RGS22, RGS3, RGS9, RGS9BP, RHBDD2, RHBDF1, RHBDL1, RHBG, RHEBL1, RHOBTB1, RHOF, RHOQ, RIGI, RILPL2, RIPK3, RIPOR3, RMDN2, RMND5A, RNASE4, RNASET2, RND1, RND2, RNF128, RNF183, RNF223, RNF32, RNF39, RNLS, ROM1, ROPN1L, RORC, RPA2, RPA3, RPGRIP1L, RRM2, RSPH1, RSPH14, RSPH4A, RTN4R, RTN4RL2, RTP4, RUNX1T1, RXRA, S100A1, S100A12, S100A13, S100A4, S100A8, S100A9, S100B, S1PR5, SAMD11, SAMD13, SAMD14, SAMD15, SAPCD1, SARM1, SAT2, SAXO2, SBSN, SCAP, SCARA3, SCARB1, SCARB2, SCARF1, SCARF2, SCD5, SCEL, SCFD2, SCG5, SCGN, SCIN, SCLY, SCN1B, SCN5A, SCNN1A, SCNN1B, SCNN1G, SCP2, SCPEP1, SCUBE2, SDC1, SECTM1, SEL1L3, SELENBP1, SELENOP, SEMA3G, SEMA4C, SEMA4D, SEMA5B, SEMA6A, SEMA6B, SEMA6C, SEMA6D, SEPTIN3, SEPTIN4, SEPTIN5, SERINC1, SERINC3, SERPINE3, SERPINF1, SERPINF2, SERPING1, SERPINI1, SERTAD4, SERTM2, SESN1, SESN3, SEZ6L, SFTA2, SFXN1, SFXN2 (PMID 35307453)
- SFXN5, SGK2, SGPL1, SGSH, SH2D3A, SH2D4B, SH2D6, SH3BGRL, SH3PXD2A, SH3RF3, SH3TC1, SH3TC2, SH3YL1, SHANK2, SHAS2, SHC3, SHISA4, SHLD1, SIAE, SIGIRR, SIGLEC5, SIL1, SIRPA, SIRT2, SKIDA1, SKP2, SLA-3, SLA-8, SLA-DMA, SLA-DMB, SLA-DQA1, SLA-DQB1, SLA-DRA, SLA-DRB1, SLAMF7, SLC12A1, SLC13A1, SLC13A2, SLC15A1, SLC15A2, SLC15A3, SLC16A1, SLC16A10, SLC16A11, SLC16A12, SLC16A14, SLC16A2, SLC16A5, SLC16A9, SLC17A2, SLC17A3, SLC17A4, SLC19A1, SLC19A3, SLC1A2, SLC1A6, SLC1A7, SLC22A18, SLC22A2, SLC22A7, SLC23A1, SLC24A1, SLC24A5, SLC25A10, SLC25A19, SLC25A27, SLC25A34, SLC25A35, SLC25A42, SLC25A45, SLC25A6, SLC26A11, SLC26A3, SLC26A4, SLC26A6, SLC27A1, SLC27A2, SLC27A3, SLC28A2, SLC29A2, SLC29A3, SLC2A11, SLC2A13, SLC2A8, SLC30A3, SLC34A1, SLC34A3, SLC35D1, SLC35F1, SLC35G6, SLC36A2, SLC37A1, SLC37A4, SLC38A3, SLC39A1, SLC39A2, SLC39A4, SLC39A8, SLC3A1, SLC40A1, SLC41A3, SLC43A2, SLC44A2, SLC44A3, SLC44A4, SLC44A5, SLC46A1, SLC46A2, SLC46A3, SLC47A1, SLC49A3, SLC4A11, SLC50A1, SLC51A, SLC51B, SLC52A3, SLC5A1, SLC5A2, SLC5A4, SLC6A12, SLC6A6, SLC7A4, SLC7A7, SLC9A5, SLC9C2, SLCO1A2, SLCO2B1, SLITRK2, SLPI, SMAD6, SMARCA1, SMARCA2, SMCO2, SMIM1, SMIM24, SMKR1, SMPD5, SMPDL3A, SMPDL3B, SMTNL2, SNED1, SNORA17B, SNORA24, SNRPN, SNX10, SNX24, SNX32, SOAT2, SORBS1, SORCS2 (PMID 35307453)
- SORD, SORL1, SOWAHA, SOX6, SP6, SPA17, SPACA9, SPAG16, SPARC, SPATA17, SPATA18, SPATA20, SPATA6, SPATA6L, SPC25, SPCS3, SPEF2, SPEG, SPEGNB, SPINK4, SPINT1, SPINT2, SPP1, SPR, SPRY3, SPSB3, SPTBN5, SPTLC3, SRCIN1, SRGAP1, SRGAP3, SRRM3, SSBP4, SSPOP, SSUH2, SSX2IP, ST14, ST3GAL1, ST3GAL3, ST3GAL5, ST6GALNAC6, ST8SIA1, ST8SIA5, STAMBPL1, STAT1, STING1, STK11IP, STK16, STK33, STMN1, STON2, STOX1, STPG1, STPG2, STRA6, STRC, STRIP2, STX10, STX1B, SUFU, SUGCT, SULF1, SULF2, SULT1A3, SULT1E1, SULT2A1, SULT2B1, SUMF1, SUN2, SUSD1, SUSD2, SUSD3, SUSD6, SVEP1, SVOP, SYNC, SYNE3, SYNGAP1, SYT12, SYT2, SYT5, SYT7, SYTL1, SZT2, TACC2, TAL1, TASP1, TBC1D16, TBC1D7, TBKBP1, TBX1, TBX15, TCEA2, TCEA3, TCF23, TCF4, TCF7, TCF7L1, TCN2, TCTA, TCTN1, TCTN2, TECR, TECTA, TEKT1, TESK2, TET1, TEX2, TFCP2L1, TFDP2, TFR2, TFRC, TGFB2, TGFB3, TGFBI, TGM1, TGM2, TGM5, THA1, THAP2, THBD, THEM6, THNSL2, THRA, THRSP, THSD8, THY1, TIAM1, TICAM2, TIGD4, TIGIT, TIMELESS, TIMP2, TIMP4, TINAG, TJP3, TK2, TLE2, TLN2, TLR1, TLR10, TM4SF5, TM7SF2, TMC1, TMC8, TMED6, TMEM106A, TMEM106B, TMEM107, TMEM116 (PMID 35307453)
- TMEM117, TMEM125, TMEM132C, TMEM134, TMEM138, TMEM140, TMEM141, TMEM143, TMEM164, TMEM176A, TMEM205, TMEM207, TMEM212, TMEM220, TMEM232, TMEM234, TMEM242, TMEM248, TMEM255A, TMEM266, TMEM270, TMEM35B, TMEM45B, TMEM53, TMEM59, TMEM68, TMEM86A, TMEM8B, TMEM9, TMEM94, TMIGD1, TMPRSS2, TMPRSS5, TMPRSS6, TMSB15B, TMTC1, TMTC4, TNFAIP8, TNFRSF11A, TNFSF13, TNFSF13B, TNFSF15, TNFSF4, TNIP2, TNN, TNNC1, TNNI1, TNNI2, TNNI3, TNS3, TOB1, TOM1L2, TOMT, TOP2A, TP53INP1, TPCN1, TPD52, TPD52L1, TPGS1, TPGS2, TPK1, TPP1, TPPP, TPPP3, TPRA1, TRANK1, TRARG1, TREX1, TRIB2, TRIM29, TRIM37, TRIM45, TRIM46, TRIM65, TRIQK, TRMT9B, TRPM4, TRPM5, TRPM6, TRPT1, TRPV4, TRPV5, TSC22D1, TSC22D3, TSGA10, TSHR, TSNARE1, TSPAN1, TSPAN10, TSPAN12, TSPAN15, TSPAN3, TSPAN32, TSPAN6, TSPAN7, TSPAN9, TSPO, TSPOAP1, TSPYL2, TST, TSTD1, TTC12, TTC13, TTC21A, TTC24, TTC29, TTC36, TTC38, TTLL1, TTLL9, TTR, TVP23A, TXNDC16, TXNDC5, TYMS, TYR, TYRP1, TYSND1, U1, U2, UAP1L1, UBA7, UBAC2, UBAP1L, UBE2D4, UBE2U, UBR7, UBXN11, UCP2, UCP3, UGT1A6, UGT8, ULK1, ULK4, UMAD1, UNC119, UNC13D, UNC45B, UNC93A, UPK1B, UPK3A, UPTI, URAD, UROC1, USH1C, USHBP1, USP18, USP19, USP54, VAMP1 (PMID 35307453)
- VAMP9, VANGL2, VASH2, VAT1L, VAV3, VCAM1, VDR, VEGFA, VEGFD, VIL1, VILL, VIPR2, VMA21, VMAC, VMO1, VNN1, VPS37D, VPS9D1, VSIG10, VTCN1, VWA1, VWA3A, VWA7, VWDE, VWF, WBP1, WBP1L, WDFY1, WDR19, WDR27, WDR31, WDR38, WDR6, WDR64, WDR81, WDR86, WDR90, WDR93, WFDC1, WFDC2, WIPI1, WNT5A, WNT6, WNT9A, WNT9B, WRAP73, WT1, WTIP, WWTR1, XDH, XXYLT1, XYLB, YBEY, YIPF1, YPEL1, YPEL2, YPEL3, YPEL4, ZAN, ZBBX, ZBP1, ZBTB22, ZBTB46, ZBTB7C, ZC2HC1C, ZC3H12B, ZCCHC24, ZDHHC24, ZDHHC8, ZFAND4, ZFR2, ZFTA, ZFYVE19, ZFYVE27, ZFYVE28, ZMYND10, ZNF185, ZNF213, ZNF219, ZNF232, ZNF277, ZNF331, ZNF362, ZNF365, ZNF366, ZNF385B, ZNF385D, ZNF428, ZNF432, ZNF461, ZNF532, ZNF541, ZNF575, ZNF618, ZNF630, ZNF652, ZNF704, ZNF84, ZNF862, ZSCAN10, ZSWIM7 (PMID 35307453)
- ABCC3, ACTA2, ACTG2, ADD3, ALDH18A1, B4GAT1, BAD, BDH1, BTBD2, CALD1, CHPF2, CNN, COL15A1, COL16A1, COL18A1, COL1A1, COL3A1, COL4A2, COL5A1, COL6A1, COL7A1, COL8A1, CRIM1, CXXC5, CYP1A1, CYP1B1, DDR2, FADS2, FAM177A1, FDFT1, GLG1, GTPBP2, HSPG2, HYOU1, IRF7, ISCU, ITGA1, ITGA11, ITGA3, ITGA5, ITGA8, ITGB3, ITGB5, KDELR3, LAMA4, LAMC2, LDLR, LDLRAP1, LOXL2, LOXL3, LTBP1, MARCKS, MRPS6, MTFMT, MTHFD1, MTHFD2, MYH11, OSBPL5, PLAT, PLXDC1, PTPN13, PXDN, RHOA, RSAD2, SHMT2, SLC16A3, SLFN11, SLIT3, SP110, TAGLN, TCAF1, THBS3, THSD4, TINAGL1, TLR3, TPM1, TPM2, VLDLR, VSTM4 (PMID 38403181)
- ARB2A, CHUK, KLF5, MAP2K1, SOD2, ZFP36L2 (PMID 37120089)
- BCL2, DEFB1, GPX3, GPX4, OCLN, VIM (PMID 25701311)
- AKT1, PIK3CG, RPS6KB1 (PMID 32229166)
- CCL2, IL1A (PMID 23688591)
- CD36, PPARG (PMID 36596350)
- CLDN1, TJP1 (PMID 35381244)
- FAM20C, MEOX1 (PMID 37257635)
- IFNG, TGFB1 (PMID 18329193)
- TFF2, TFF3 (PMID 30854615)
- CDKN1A (PMID 38104654)
- MTOR (PMID 26988607)

Deoxynivalenol results in increased expression of mRNA:
- AARS2, AATF, ABCC13, ABCC2, ABCE1, ABCF3, ABCG1, ABHD2, ABL2, ABRAXAS2, ABT1, ACACA, ACAP1, ACAT2, ACBD3, ACLY, ACOD1, ACOT9, ACSL4, ACTA1, ACTN1, ACTR3, ADAMTS6, ADCK1, ADORA2B, ADPRM, ADPRS, ADRB2, ADRM1, AEN, AGPAT4, AHCTF1, AIMP1, AIMP2, AKAP8L, AKIRIN2, ALDOA, ALKBH4, ALKBH8, ALPK3, AMD1, AMDHD2, AMH, AMMECR1L, ANAPC10, ANKRD1, ANKRD13C, ANKRD29, ANO5, ANXA13, ANXA2, ANXA7, ANXA8, AP1S2, AP3M2, APBB3, APEX2, APOBEC1, APOOL, ARAP3, ARCN1, ARF4, ARF6, ARFGAP1, ARG1, ARHGAP28, ARHGAP45, ARHGDIG, ARID3B, ARID5A, ARID5B, ARK2N, ARL4D, ARL6IP4, ARMC1, ARMC5, ARMC6, ARNTL2, ARPC2, ARPP21, ASF1A, ASNS, ASPM, ATAD5, ATF1, ATF3, ATF4, ATF5, ATG3, ATL2, ATP13A3, ATP13A4, ATP5MC1, ATP5MC3, ATP6V1C1, ATP6V1F, ATR, ATRIP, ATXN2, AVEN, AZIN1, B4GALNT2, BAG2, BAG3, BAG5, BAIAP2L1, BAZ1A, BBOX1, BCAR1, BCL10, BCLAF1, BHLHE40, BIRC6, BLM, BLOC1S2, BLZF1, BMP2K, BMPER, BMPR1B, BMS1, BNC1, BNIP1, BOP1, BPNT1, BRF2, BRIX1, BRSK2, BTAF1, BTBD10, BUB1, BUB1B, BUD31, BYSL, C2CD4B, C2H11ORF24, C2H11ORF58, C2H11ORF68, C2H11ORF98, C2H5ORF63, C4H8ORF82, C7H14ORF119, C7H6ORF226, C9H1ORF116, CADPS, CALCOCO2, CALU, CAMK1, CAMSAP2, CAPG, CARD11 (PMID 35307453)
- CASC3, CASR, CAV2, CAVIN2, CBL, CBLL1, CCAR1, CCDC107, CCDC110, CCDC112, CCDC174, CCDC59, CCDC60, CCDC71, CCDC9B, CCN1, CCNB3, CCNK, CCNYL1, CCT3, CCT4, CCT5, CCT6A, CCT7, CCT8, CD44, CDA, CDC37, CDC42EP1, CDC42EP2, CDC42EP3, CDC42EP5, CDCA2, CDH5, CDH6, CDH7, CDK7, CDKAL1, CDKN1A, CDV3, CDYL, CEACAM16, CEBPZ, CELSR3, CENPS, CEP170, CEP20, CEP55, CEP78, CFL2, CFLAR, CGRRF1, CH25H, CHAC1, CHAF1B, CHD1, CHEK1, CHI3L2, CHIC2, CHMP2B, CHN1, CHORDC1, CHST1, CHSY1, CIP2A, CISH, CKB, CLDN6, CLDN7, CLGN, CLK3, CLSTN2, CNGA4, CNN3, CNOT10, CNOT4, CNTRL, COG8, COL11A2, COL12A1, COPB1, COPE, COPS5, COPS6, COQ10B, CORO1C, COX10, CPA4, CPM, CPNE4, CPSF2, CPSF6, CREB3L1, CREB3L2, CREB5, CRIP2, CRPPA, CRY1, CRY2, CRYAB, CRYBG3, CSE1L, CSKMT, CSNK2B, CSRNP1, CSRNP3, CSTA, CSTF2, CSTF2T, CTBS, CTNNBL1, CTPS1, CTSC, CTTNBP2NL, CTU1, CUTC, CWC22, CWC27, CXCL13, CXCL14, CXCR2, CYC1, CYCS, CYP11B2, CYP1A1, CYP3A29, CYP51A1, CYRIB, CYSTM1, DACT1, DAG1, DARS1, DBH, DBN1, DCAF13, DCAF15, DCAF4, DCBLD2, DCLK1, DCP1A, DCPS, DCTN4, DCUN1D3, DCUN1D5, DDA1, DDAH1, DDR2, DDX1, DDX18, DDX20 (PMID 35307453)
- DDX21, DDX27, DDX28, DDX39A, DDX46, DDX47, DDX49, DDX5, DDX50, DDX55, DDX56, DEGS2, DEPDC1, DGKA, DGKD, DHODH, DHX36, DIMT1, DIRAS3, DKC1, DKK3, DLC1, DLGAP5, DLST, DLX1, DMAC2, DMC1, DNAJA2, DNAJC11, DNAJC15, DNAJC17, DNAJC2, DNAJC24, DNAJC30, DNM1, DNM1L, DNPEP, DNTTIP2, DOCK2, DOCK7, DOK2, DOP1B, DPF1, DPF2, DPM1, DPP3, DRAM2, DRD1, DRG1, DSC2, DSCC1, DSE, DSG2, DSG3, DTD2, DTX4, DUOX1, DUS3L, DUSP1, DUSP10, DUSP12, DUSP14, DUSP8, DXO, DYRK2, DYRK3, E2F8, EAF2, EBNA1BP2, ECD, EDC3, EEF1AKMT4, EEIG2, EFCAB5, EFL1, EFR3A, EHBP1L1, EHD1, EHD4, EIF2B2, EIF2B3, EIF2B4, EIF2B5, EIF2S1, EIF2S2, EIF2S3, EIF3A, EIF3B, EIF3I, EIF3J, EIF3M, EIF4A1, EIF4A3, EIF4E, EIF4EBP1, EIF4G1, EIF4H, EIF6, ELF1, ELFN2, ELK3, ELL, ELL2, ELP5, EMC2, EMD, EMG1, EMP3, ENAH, ENO1, ENPP1, ENSA, EPHB3, EPRS1, EPS8L2, ERC1, ERC2, ERCC6L, ERO1A, ERRFI1, ESF1, ESM1, ESR2, ETS1, ETS2, ETV3, ETV4, EXO1, EXOC6B, EXOSC10, EXOSC2, EXOSC3, EXOSC4, EXOSC8, EXOSC9, F2, F2RL2, FABP3, FABP5, FABP6, FADS3, FAF2, FAM111B, FAM114A1, FAM120A, FAM120C, FAM124A, FAM155B, FAM189A1, FAM221A (PMID 35307453)
- FAM76B, FAM83A, FAM89A, FAM89B, FAM91A1, FAM98A, FAM98B, FAM98C, FANCB, FANCD2, FANCF, FANCM, FARSA, FARSB, FASN, FAT1, FAT4, FBLIM1, FBXL5, FBXO28, FBXO32, FBXO4, FCER2, FCF1, FCGR3A, FDFT1, FEM1A, FERMT1, FFAR1, FFAR4, FGFBP1, FGFR1, FHIT, FHL1, FHL2, FILIP1L, FIP1L1, FIRRM, FITM2, FJX1, FKBP3, FKBP4, FLI1, FLNB, FLNC, FLRT3, FMC1-LUC7L2, FMNL3, FN1, FOSL1, FOSL2, FOXA1, FOXA2, FOXN2, FOXRED2, FPGT, FRA10AC1, FRG1, FRRS1, FTSJ1, FTSJ3, FUBP1, FUS, FXR1, FYCO1, FYN, FZD5, GAB2, GABRG3, GADD45G, GADD45GIP1, GALE, GALNT1, GALNT15, GAPDH, GAR1, GARIN1A, GARS1, GATA6, GCFC2, GCH1, GDI2, GEMIN2, GEMIN5, GFM2, GFOD1, GGPS1, GHSR, GJA1, GJB3, GJC1, GJC3, GLRX3, GLS, GNG11, GNL2, GNL3, GNL3L, GOLGA3, GOLT1B, GORAB, GORASP2, GPAT3, GPATCH1, GPATCH11, GPATCH2L, GPATCH4, GPKOW, GPN1, GPR15, GPR19, GPR4, GPRASP1, GPS1, GPS2, GPSM1, GPX1, GREM1, GRHL1, GRPEL1, GRWD1, GSE1, GSPT1, GSS, GTF2B, GTF2F1, GTPBP10, GTPBP4, GYS1, H1-0, H1-2, H2AC12, H2AC18, H2AC19, H2AZ1, H2BC11, H2BC21, HAO2, HAUS1, HAUS2, HAX1, HBS1L, HCFC1, HDAC9, HDGF, HEATR6, HELLS, HERC4, HES7, HIF1A (PMID 35307453)
- HIRA, HIVEP1, HK1, HK2, HLX, HM13, HMGA1, HMGB2, HMGCR, HMGCS1, HMMR, HNRNPH1, HNRNPH3, HNRNPL, HNRNPU, HOXD1, HP, HSD17B10, HSD17B7, HSH2D, HSPA14, HSPA1L, HSPA4, HSPA6, HSPA8, HSPB1, HSPB8, HSPBP1, HSPH1, HTR1B, HTR2B, HYCC1, HYLS1, ID4, IDH3B, IDI1, IER3, IER5, IFFO2, IFRD1, IFT25, IFT74, IGF2BP1, IKZF2, IL12A, IL18BP, IL18R1, IL1RL1, IL4I1, ILDR2, ILF3, ING3, INHBA, INHBE, INSIG1, INSYN1, INSYN2B, INTS12, INTS13, INTS6, IQCC, IQGAP1, IRAK2, IRF3, IST1, ITGA3, ITGA6, IWS1, JADE1, JAK2, JCAD, JMJD6, JPT2, JUN, JUND, KAT8, KBTBD8, KCNC1, KCNJ11, KCNJ18, KCNQ5, KCTD12, KDM5C, KDR, KIAA0825, KIAA1143, KIAA1328, KIF21A, KIF23, KIF5B, KIRREL1, KITLG, KLF10, KLF4, KLF6, KLHL17, KLHL25, KLHL7, KLK7, KMT2A, KRI1, KRR1, KRT5, KTI12, L3MBTL2, LAMA1, LAMB1, LARP1B, LARP4, LARP6, LARS1, LAS1L, LCOR, LDHA, LDLR, LEF1, LENG1, LETM1, LGALS3, LIG4, LIN37, LIN7A, LIPE, LIPG, LLPH, LMNA, LMNTD1, LMO7, LONRF2, LPCAT3, LPIN1, LPP, LRIF1, LRIG3, LRP8, LRRC32, LRRC41, LRRC42, LRRC47, LRRC59, LRRC69, LRRFIP1, LRRFIP2, LSG1, LTA4H, LTF, LTV1, LY6G6C, LYAR, LYZ (PMID 35307453)
- MACF1, MAFF, MAFK, MAGI2, MAGOH, MAGOHB, MAIP1, MAK16, MAML1, MAP1B, MAP1S, MAP3K5, MAP4, MAP4K4, MAPK1IP1L, MAPK6, MAPK8, MAPK8IP2, MARCHF3, MARCHF7, MARCKS, MARCKSL1, MARS1, MASTL, MCU, MDM2, MDN1, ME1, MECOM, MED10, MED15, MED20, MED27, MED6, MED8, MEIS2, MET, METAP1, METTL13, METTL16, METTL21A, METTL2A, METTL3, METTL5, MEX3A, MFAP3L, MFSD2A, MICAL1, MICU1, MID1IP1, MIEF2, MIX23, MKNK2, MMADHC, MMP12, MMP25, MNAT1, MOBKL3, MOCOS, MOCS3, MOGAT2, MPDU1, MPHOSPH10, MPI, MPLKIP, MPP2, MPV17L, MREG, MRI1, MRM3, MRPL1, MRPL10, MRPL15, MRPL17, MRPL18, MRPL19, MRPL35, MRPL40, MRPL41, MRPL42, MRPL46, MRPL47, MRPL48, MRPL51, MRPL55, MRPS10, MRPS11, MRPS14, MRPS18A, MRPS18B, MRPS18C, MRPS22, MRPS27, MRPS28, MRPS30, MRPS31, MRPS35, MRPS5, MRPS9, MRTFA, MS4A7, MSMO1, MTA2, MTAP, MTF2, MTFR1, MTMR2, MTO1, MTPAP, MTREX, MTRF1L, MTX1, MVD, MVK, MXD1, MYADM, MYBBP1A, MYC, MYEF2, MYH3, MYH9, MYL12A, MYLK, MYNN, MYOF, MYZAP, N4BP2L2, N6AMT1, NAA10, NAA15, NAA20, NAA25, NAA35, NABP1, NACC1, NAF1, NAMPT, NARS1, NARS2, NAV1, NCBP1, NCKIPSD, NDEL1, NDUFA6, NDUFA9, NDUFAF4, NDUFV3, NEDD9, NELFA, NEMP1 (PMID 35307453)
- NEXN, NFKB2, NFKBIB, NGDN, NGFR, NGRN, NHP2, NIFK, NIP7, NIPAL1, NKAIN2, NKRF, NKX2-8, NLE1, NLGN3, NLRP3, NMD3, NME1, NMNAT1, NMT1, NOC3L, NOCT, NOL10, NOL11, NOLC1, NOP2, NOP56, NOP58, NOP9, NOPCHAP1, NOTCH4, NOX1, NPC1, NPHS1, NPM1, NPM2, NPM3, NR1D1, NR1D2, NR1H4, NR4A3, NRBP1, NRG1, NSA2, NSFL1C, NSRP1, NSUN5, NTMT1, NTN5, NUDCD1, NUDT15, NUF2, NUFIP1, NUP205, NUP37, NUP42, NUP88, NUS1, NVL, NXPH3, NYAP2, ODAPH, OFD1, OGA, OGFOD2, OGT, ONECUT2, ORAI1, OSBP, OSBPL9, OSER1, OSGIN1, OTOF, OTUB1, OTUB2, OTUD1, OTUD4, OTUD7B, P2RY10, P2RY2, PA2G4, PADI1, PAFAH1B1, PAK1IP1, PALM2AKAP2, PALMD, PAPPA, PAPPA2, PAPSS1, PARL, PARP8, PARPBP, PATL1, PAX9, PCBP1, PCBP3, PCID2, PDAP1, PDCD2L, PDCD6IP, PDE10A, PDE12, PDIA2, PDLIM1, PDLIM2, PDLIM5, PDLIM7, PDP1, PDP2, PDSS2, PEAK1, PELI2, PELP1, PER1, PERM1, PES1, PFDN2, PFDN4, PFDN6, PFKFB3, PFKP, PFN1, PGAM1, PGAM5, PGC, PGF, PGGT1B, PGK1, PGM3, PGS1, PHB1, PHC3, PHF5A, PHKG2, PHLDA1, PHLDA2, PI4K2B, PICALM, PIF1, PIGW, PIGX, PINX1, PIP5K1A, PJA2, PKM, PKP2, PLA2G3, PLAAT3, PLAC8, PLAUR (PMID 35307453)
- PLCD3, PLCXD3, PLEK2, PLEKHO1, PLK3, PLK4, PLPP1, PLRG1, PLSCR3, PMAIP1, PMPCB, PNPT1, POLR1A, POLR1B, POLR1F, POLR1G, POLR2K, POLR2M, POLR3D, POLR3E, POLR3G, POP1, POU2F1, PPARG, PPCDC, PPCS, PPFIA4, PPIA, PPID, PPIG, PPM1G, PPME1, PPP1R10, PPP1R11, PPP1R12A, PPP1R13L, PPP1R14B, PPP1R15A, PPP1R18, PPP1R3C, PPP1R8, PPP2CA, PPP2CB, PPP2R5B, PPP4R2, PPRC1, PPWD1, PREX1, PRKAB2, PRKAG3, PRKCI, PRKG2, PRMT1, PRMT5, PRNP, PROSER1, PRPF3, PRPF38A, PRPF40A, PRPF6, PRPS1, PRR13, PRR14, PRRC1, PRSS27, PRSS35, PRSS36, PSMB2, PSMB3, PSMB6, PSMB7, PSMC2, PSMC4, PSMC5, PSMC6, PSMD10, PSMD12, PSMD14, PSMD4, PSMD6, PSMD8, PTAR1, PTBP1, PTCD2, PTGES2, PTGS2, PTPN11, PTPN12, PTPN2, PTPRD, PTPRT, PTPRZ1, PTRH2, PUF60, PUM3, PURB, PUS1, PUS3, PUS7, PWP1, PYGM, PYM1, PYROXD1, QRICH1, QRSL1, QTRT1, QTRT2, R3HCC1L, R3HDM4, RAB2B, RAB3IP, RAB6A, RABGEF1, RAD17, RAD23B, RAD52, RAE1, RALA, RALGPS2, RANBP6, RAP1A, RAP1B, RAP2B, RAPH1, RARS1, RASA1, RASA2, RASAL2, RASSF5, RBIS, RBM14, RBM19, RBM22, RBM27, RBM28, RBM41, RBM42, RBM7, RBM8A, RBMX2, RBP4, RBPJ, RBPMS, RBSN, RCAN1, RCN3, RCOR2, REC114, REG3G, RELA (PMID 35307453)
